Protein: RAD18 (RAD18 E3 ubiquitin protein ligase)
Species: Homo sapiens
Database: PhosphoSitePlus regulatory sites
Protein type: DNA repair, damage; EC 6.3.2.-; EC 6.3.2.19; Ligase; UBIQUITIN LIGASE; Ubiquitin conjugating system; Ubiquitin ligase
UniProt: Q9NS91

Modified sites with a known effect (4):
- S403 phosphorylation: TSVTNHFsQSKLDSP | function: molecular association, regulation; intracellular localization | process: chromatin organization, altered | protein binding: PCNA (disrupted) | note: regulates SLX4 localization at stalled forks | PMID 38467834
- S434 phosphorylation: IQEVLSSsESDSCNS | function: molecular association, regulation | protein binding: POLQ (induced) | note: promotes POLQ recruitment to stalled replication forks | PMID 21098111
- S442 phosphorylation: ESDSCNSsSSDIIRD | function: molecular association, regulation | protein binding: ANKRD32 (induced) | PMID 37748650
- S444 phosphorylation: DSCNSSSsDIIRDLL | function: molecular association, regulation | protein binding: ANKRD32 (induced) | PMID 37748650
